Organism: Homo sapiens
Location: Cytoplasm
General function: Involved in calcium ion binding
Specific function: Required for constitutive membrane traffic. Inhibits GTPase-stimulated Na(+)/H(+) exchange. Also inhibits calcineurin phosphatase activity. Required for activity of SLC9A1/NHE1
Domains: efhand (PF00036)

Associated metabolites
Calcium; Potassium

Gene Ontology
Function: ion binding; calcium ion binding; binding; metal ion binding; cation binding

References
PMID 14702039, PMID 15489334, PMID 8901634, PMID 10593895, PMID 11350981, PMID 17050540

Protein: Calcium-binding protein p22 (gene CHP, UniProt Q99653, HMDBP02240, locus 15q13.3); also called Calcineurin B homolog, Calcineurin homologous protein, Calcium-binding protein CHP